Possible Homo sapiens genes, matched automatically to the figure's text: FMOD, FST, TNF, THSD4, NODAL, BAMBI, SMURF2, SMURF1, RHO, SMAD2, SMAD3, CUL1, SMAD4

Caption: TGF-beta signaling pathway (modified from hsa04350. JWBGZP target is marked as pink; PMO gene is marked as yellow; JWBGZP-PMO target is marked as orange).
Paper: Exploring the Effect of Jiawei Buguzhi Pills on TGF-β-Smad Pathway in Postmenopausal Osteoporosis Based on Integrated Pharmacological Strategy. Xiao Yuan, et al. Evid Based Complement Alternat Med. 2021;2021:5556653. PMC8572597, F7
Pathway figure: Exploring the Effect of Jiawei Buguzhi Pills on TGF-Beta-Smad Pathway in Postmenopausal Osteoporosis Based on Integrated Pharmacological Strategy
